Protoheme biosynthesis in Geobacillus kaustophilus (strain HTA426)

Class: Porphyrin-containing compound metabolism

Member: Coproheme decarboxylase, gene chdC (GK3416), UniProt Q5KUD5, EC 1.3.98.5
  Fe-coproporphyrin III + 2 H2O2 + 2 H(+) => heme b + 2 CO2 + 4 H2O [RHEA:56516]
  Fe-coproporphyrin III + H2O2 + H(+) => harderoheme III + CO2 + 2 H2O [RHEA:57940]
  harderoheme III + H2O2 + H(+) => heme b + CO2 + 2 H2O [RHEA:57944]
  Cofactors: Fe-coproporphyrin III
  Evidence for the pathway: by sequence model
Member: Coproporphyrin III ferrochelatase, gene cpfC (GK0662), UniProt Q5L283, EC 4.99.1.9
  coproporphyrin III + Fe(2+) => Fe-coproporphyrin III + 2 H(+) [RHEA:49572]
  Location: Cytoplasm
  Evidence for the pathway: by sequence model
